Text mining of the figure suggests these Homo sapiens genes: TNF, RIPK1, BAX, RIPK3, IL1B, MLKL, GSDMD

Caption: Overview of necroptosis, apoptosis, and pyroptosis signaling pathways. Binding of death ligands such as tumor necrosis factor (TNF) to their cognate receptor (TNFR) leads to pleiotropic signaling including inflammation and cell survival, apoptosis, and necroptosis, determined by the key signaling molecule, the receptor‐interacting serine/threonine protein kinase 1 (RIPK1). Upon inhibition of caspase‐8, RIPK1 activates RIPK3 leading to the formation of the necrosome. The necrosome then phosphorylates and activates mixed‐lineage kinase‐like (MLKL) that causes rapid membrane permeabilization and necroptosis. Activation of caspase‐8 leads to activation of caspase‐3 and caspase‐7 and cell death (extrinsic apoptosis). The intrinsic apoptosis pathway is initiated by perturbation in the internal environment including DNA damage that causes mitochondrial outer membrane permeabilization (MOMP). MOMP is regulated by the interaction between pro‐apoptotic and anti‐apoptotic B‐cell lymphoma 2 (BCL‐2) family proteins. The pro‐apoptotic proteins BCL‐2 associated X (BAX) and BCL‐2 homologous antagonist killer (BAK) form pores at the mitochondrial outer membrane leading to the subsequent release of cytochrome c and the formation of the APAF‐1 apoptosome. The apoptosome activates caspase‐9, which subsequently activates caspase‐3 and caspase‐7 resulting in apoptosis. Caspase‐8 mediates the crosstalk between the intrinsic and extrinsic apoptosis pathways by cleaving the pro‐apoptotic BH3‐interacting domain death (BID) to truncated BID (tBID) that activates BAX and BAK. Damage‐associated molecular patterns (DAMPs) released from dying cells activate pattern recognition receptors such as Toll‐like receptors (TLR). This leads to the activation of canonical inflammasomes that activate caspase‐1. Active caspase‐1 cleaves gasdermin D (GSDMD) liberating an N‐terminal (GSDMDNT) pore‐forming fragment from the C‐terminal (GSDMDC) inhibitory fragment. GSDMDNT form pores leading to membrane permeabilization and pyroptosis. Active caspase‐1 also cleaves the pro‐inflammatory cytokines interleukin 1β (IL‐1β) and IL‐18 into their mature form that are released by GSDMD pores.
Paper: Targeting immunogenic cell death in cancer. Asma Ahmed, et al. Mol Oncol. 2020 Dec;14(12):2994-3006. PMC7718954, F1
Pathway figure: Necroptosis, apoptosis, and pyroptosis signaling pathways
